5-(3,4-diacetoxybut-1-ynyl)-2,2'-bithiophene deacetylase
EC 3.1.1.66
Class: Hydrolases > Acting on ester bonds > Carboxylic-ester hydrolases
Systematic name: 5-(3,4-diacetoxybut-1-ynyl)-2,2'-bithiophene acetylhydrolase
Also called: diacetoxybutynylbithiophene acetate esterase; 3,4-diacetoxybutinylbithiophene:4-acetate esterase

Reaction:
* 5-(3,4-diacetoxybut-1-ynyl)-2,2'-bithiophene + H2O = 5-(3-hydroxy-4-acetoxybut-1-ynyl)-2,2'-bithiophene + acetate

Reactions in KEGG:
* 5-(3,4-Diacetoxybut-1-ynyl)-2,2'-bithiophene + H2O <=> 5-(3-Hydroxy-4-acetoxybut-1-ynyl)-2,2'-bithiophene + Acetate (R04525)

Substrates:
* 5-(3,4-diacetoxybut-1-ynyl)-2,2'-bithiophene; H2O

Products:
* 5-(3-hydroxy-4-acetoxybut-1-ynyl)-2,2'-bithiophene; acetate

Comment:
* A highly specific enzyme from Tagetes patula.

History:
* EC 3.1.1.66 created 1989

References:
* Pensl R and Suetfeld R. Occurrence of 3,4-diacetoybutinylbithiophene in Tagetes patula and its enzymatic conversion. Z Naturforsch C: Biosci 40:3-7 (1985)
